Cyclohexa-1,5-diene-1-carbonyl-CoA <=> Cyclohexa-1,4-diene-1-carbonyl-CoA
KEGG reaction R05610

Equation:
Cyclohexa-1,5-diene-1-carbonyl-CoA <=> Cyclohexa-1,4-diene-1-carbonyl-CoA

Compounds:
- Cyclohexa-1,5-diene-1-carbonyl-CoA (C06322, C28H42N7O17P3S)
- Cyclohexa-1,4-diene-1-carbonyl-CoA (C09810, C28H42N7O17P3S)

Substrate-product pairs:
- Cyclohexa-1,5-diene-1-carbonyl-CoA / Cyclohexa-1,4-diene-1-carbonyl-CoA (RC01998)

Pathways:
- Benzoate degradation (map00362)
- Microbial metabolism in diverse environments (map01120)
